CHAF1B (Homo sapiens): relations recorded in Comparative Toxicogenomics Database
Pathway Commons computed the links between genes from records about chemicals. Many just mean that two genes share a chemical or a treatment in the cited papers.

CHAF1B has its expression controlled by INS [PMID 28628672].
CHAF1B is affected by (S)-colchicine [PMID 24211769]; 2,3,7,8-tetrachlorodibenzodioxine [PMID 21570461, 22574217]; 3-isobutyl-1-methyl-7H-xanthine [PMID 28628672]; 4,4'-sulfonyldiphenol [PMID 28628672]; Enterolactone [PMID 19167446]; FR900359 [PMID 37730182]; L-ascorbic acid [PMID 26424790]; N(alpha)-methyl-L-tryptophan [PMID 31054353]; acrylamide [PMID 32763439]; adenine [PMID 24211769]; aflatoxin B1 [PMID 22100608, 23630614]; all-trans-retinoic acid [PMID 33167477]; arecoline [PMID 17682004]; atrazine [PMID 22378314]; benzo[a]pyrene [PMID 20064835, 27901495, 32234424]; bis(2-ethylhexyl) phthalate [PMID 31163220]; bisphenol A [PMID 28628672, 29275510, 30816183, 32528016]; bisphenol F [PMID 28628672]; caffeine [PMID 35688186]; calcitriol [PMID 21592394]; cisplatin [PMID 24211769, 27594783]; copper(II) sulfate [PMID 19549813]; coumarin [PMID 35688186]; coumestrol [PMID 19167446]; cyclosporin A [PMID 25562108].
CHAF1B is affected by dexamethasone [PMID 26424790, 28628672]; dioxygen [PMID 26516004]; disodium selenite [PMID 18175754]; ethyl methanesulfonate [PMID 24211769]; glycerol 2-phosphate [PMID 26424790]; indometacin [PMID 28628672]; methyl methanesulfonate [PMID 23649840, 24211769, 26011545]; mitomycin C [PMID 24211769]; paracetamol [PMID 22230336, 25704631, 33387578]; phenethyl isothiocyanate [PMID 26678675]; phenobarbital [PMID 19159669]; pinosylvin [PMID 23333577]; quercetin [PMID 21632981]; sodium arsenite [PMID 28595984, 29301061, 34032870]; sunitinib [PMID 31533062]; testosterone [PMID 21592394]; thapsigargin [PMID 22378314]; troglitazone [PMID 19140230].